Subunit: SMYD2
Organism: Homo sapiens

Complexes listed under this subunit:
SMYD2 x2 [PDB; PDB:6cbx, PDB:9ckf, PDB:3rib, PDB:6cby, PDB:6mon]